Relations of Homo sapiens SDCCAG8 in Comparative Toxicogenomics Database, through Pathway Commons
Gene-to-gene relations here were derived automatically, often by joining two papers through a shared chemical. They need not mean that one gene acts on the other.

SDCCAG8 has its expression controlled by NOG [PMID 27188386]; PPARA [PMID 19710929].
SDCCAG8 is affected by 17beta-estradiol [PMID 22574217]; 17beta-hydroxy-17-methylestra-4,9,11-trien-3-one [PMID 17010196]; 5-fluorouracil [PMID 16510598]; Copper [PMID 20971185]; FR900359 [PMID 37730182]; Resveratrol [PMID 23557933]; Selenium [PMID 19244175]; Vitamin E [PMID 19244175]; acrolein [PMID 32699268]; alpha-pinene [PMID 32699268]; benzo[a]pyrene [PMID 19770486, 20064835]; bisphenol A [PMID 31601247]; carbamazepine [PMID 25979313]; carcinogenic agent [PMID 22269147]; copper(II) sulfate [PMID 19549813]; dorsomorphin [PMID 27188386]; methyl methanesulfonate [PMID 23649840]; methylmercury chloride [PMID 28001369]; mutagen [PMID 22269147]; ozone [PMID 32699268]; pirinixic acid [PMID 19710929]; sodium arsenite [PMID 28595984]; trichostatin A [PMID 24935251]; tunicamycin [PMID 22378314]; valproic acid [PMID 23179753, 24383497, 24935251, 25979313, 26272509, 27188386 and 2 more].
SDCCAG8 is affected by vanadyl sulfate [PMID 16330358]; volatile organic compound [PMID 32699268]; vorinostat [PMID 27188386].